Arf1
Organism: Mus musculus
Protein name: ADP-ribosylation factor 1

Ligands in cell-cell communication lists:
Chrm3 (Muscarinic acetylcholine receptor M3): listed by Baccin 2020, OmniPath ligrecextra; most lists have ligand and receptor the other way round; membrane ligand; curators' verdict: not expressed; PMID 12799371